A biosynthetic gene cluster
Organism: Streptomyces lincolnensis (NCBI taxon 1915)
Biosynthetic class: other
Locus: EU124663.1
Annotation: completeness unknown, quality questionable.

Genes, in cluster order
ABX00628.1 (150 aa, + strand): Sli1
ABX00596.1 (484 aa, + strand): LmrA. predicted role: transport
ABX00597.1 (601 aa, + strand): LmbA. predicted role: biosynthetic, additional
ABX00598.1 (158 aa, + strand): LmbB1
ABX00599.1 (317 aa, + strand): LmbB2
ABX00600.1 (509 aa, - strand): LmbC. predicted role: biosynthetic, additional; domain order AMP-binding
ABX00601.1 (355 aa, + strand): LmbD
ABX00602.1 (270 aa, - strand): LmbE. predicted role: biosynthetic, additional; domains PIG-L
ABX00603.1 (427 aa, - strand): LmbF. predicted role: biosynthetic, additional; domain order Aminotran_1_2
ABX00604.1 (266 aa, - strand): LmbG
ABX00605.1 (483 aa, - strand): LmbIH
ABX00606.1 (249 aa, - strand): LmbJ. predicted role: biosynthetic, additional
ABX00607.1 (190 aa, + strand): LmbK
ABX00608.1 (437 aa, - strand): LmbL. predicted role: biosynthetic, additional
ABX00609.1 (324 aa, - strand): LmbM. predicted role: biosynthetic, additional; domain order NAD_binding_4
ABX00610.1 (285 aa, - strand): LmbN. predicted role: biosynthetic, additional; domain order PP-binding
ABX00611.1 (334 aa, - strand): LmbZ. predicted role: biosynthetic, additional
ABX00612.1 (327 aa, - strand): LmbP
ABX00613.1 (232 aa, - strand): LmbO. predicted role: biosynthetic, additional; domains NTP_transf_3
ABX00614.1 (382 aa, - strand): LmbS. predicted role: biosynthetic, additional; domain order Aminotran_1_2
ABX00615.1 (220 aa, - strand): LmbR
ABX00616.1 (368 aa, - strand): LmbQ
ABX00617.1 (436 aa, - strand): LmbT. predicted role: biosynthetic, additional; domains Glycos_transf_1
ABX00618.1 (239 aa, - strand): LmbV
ABX00619.1 (350 aa, + strand): LmbW. predicted role: biosynthetic, additional
ABX00620.1 (279 aa, - strand): LmrB. predicted role: resistance
ABX00621.1 (296 aa, - strand): LmbX
ABX00622.1 (295 aa, - strand): LmbY. predicted role: biosynthetic, additional
ABX00623.1 (225 aa, - strand): LmbU. predicted role: biosynthetic; domains LmbU
ABX00624.1 (550 aa, - strand): LmrC. predicted role: transport
ABX00625.1 (365 aa, - strand): Sli2. predicted role: other
ABX00626.1 (177 aa, - strand): Sli3
ABX00627.1 (423 aa, + strand): Sli4. predicted role: biosynthetic, additional

References: PMID 19085073

This cluster makes lincomycin (MIBiG BGC0000907).

Compounds
lincomycin: C18H34N2O6S, 406.2138 Da; SMILES CCC[C@@H]1C[C@@H](C(N[C@H]([C@H](O)C)[C@@H]2[C@H](O)[C@H](O)[C@@H](O)[C@@H](SC)O2)=O)N(C)C1; bioactivity: antibacterial; database ids pubchem:3000540, pubchem:9063